CTP biosynthesis via de novo pathway in Streptococcus pyogenes serotype M2 (strain MGAS10270)

Class: Pyrimidine metabolism

Sub-pathway: UDP from UMP (UMPK route)
Step 1 of 1: Uridylate kinase, gene pyrH (MGAS10270_Spy0380), UniProt Q1JI78, EC 2.7.4.22
  UMP + ATP = UDP + ADP [RHEA:24400]
  Regulation: Allosterically activated by GTP. Inhibited by UTP.
  Location: Cytoplasm
  Evidence for the pathway: by sequence model

Sub-pathway: CTP from UDP
Step 2 of 2: CTP synthase, gene pyrG (MGAS10270_Spy1678), UniProt Q1JF16, EC 6.3.4.2
  UTP + L-glutamine + ATP + H2O = CTP + L-glutamate + ADP + phosphate + 2 H(+) [RHEA:26426]
  L-glutamine + H2O = L-glutamate + NH4(+) [RHEA:15889]
  UTP + NH4(+) + ATP = CTP + ADP + phosphate + 2 H(+) [RHEA:16597]
  Regulation: Allosterically activated by GTP, when glutamine is the substrate; GTP has no effect on the reaction when ammonia is the substrate. The allosteric effector GTP functions by stabilizing the protein conformation that binds the tetrahedral intermediate(s) formed during glutamine hydrolysis. Inhibited by the product CTP, via allosteric rather than competitive inhibition.
  Evidence for the pathway: by sequence model
